Caption: Upregulation of E681 genes involved in predicted carbohydrate metabolism. (A) Citrate cycle (TCA cycle) in F-type. The genes in E681 were marked red and all the genes were overexpressed in F-type. The graphic is adapted from the original KEGG pathway (ppy00020). (B) Mannose PTS encoded by manXYZ.
Paper: Molecular changes associated with spontaneous phenotypic variation of Paenibacillus polymyxa, a commonly used biocontrol agent, and temperature-dependent control of variation. Younmi Lee, et al. Sci Rep. 2020;10:16586. PMC7538429, F6
Pathway figure: Upregulation of E681 genes involved in predicted carbohydrate metabolism
